Fulvestrant
Myodes glareolus, Comparative Toxicogenomics Database, MeSH D000077267

Interactions in context:
- Fulvestrant inhibits the reaction [4-tert-octylphenol results in decreased expression of ESR1 mRNA] (PMID 23557686)
